iYL1228: Arginine and Proline Metabolism
Organism: Klebsiella pneumoniae subsp. pneumoniae MGH 78578
36 reactions and 42 genes.

1. Acetylornithine deacetylase (ACODA), EC 3.5.1.16, 3.5.1.14
   N2-Acetyl-L-ornithine + H2O => Acetate + Ornithine  (cytosol)
   Genes: argE or KPN_01464
   Rhea 15941, 15942; KEGG R00669; MetaNetX MNXR95377

2. Ornithine carbamoyltransferase (OCBT), EC 2.1.3.3
   Carbamoyl phosphate + Ornithine <=> L-Citrulline + H+ + Phosphate  (cytosol)
   Genes: argI
   Rhea 19514, 19516; KEGG R01398; MetaNetX MNXR102137

3. Argininosuccinate synthase (ARGSS), EC 6.3.4.5
   L-Aspartate + ATP C10H12N5O13P3 + L-Citrulline => AMP C10H12N5O7P + N(omega)-(L-Arginino)succinate + H+ + Diphosphate  (cytosol)
   Genes: argG or argH
   Rhea 10933, 10935; KEGG R01954; MetaNetX MNXR138060

4. Argininosuccinate lyase (ARGSL), EC 4.3.2.1
   N(omega)-(L-Arginino)succinate <=> L-Arginine + Fumarate  (cytosol)
   Genes: argG or argH
   Rhea 24021, 24020; KEGG R01086; MetaNetX MNXR138059

5. Arginine succinyltransferase (AST), EC 2.3.1.109
   L-Arginine + Succinyl-CoA => CoA + H+ + N2-Succinyl-L-arginine  (cytosol)
   Genes: astA or KPN_01494
   Rhea 15185, 15187; KEGG R00832; MetaNetX MNXR96115

6. Succinylarginine dihydrolase (SADH), EC 3.5.3.23
   2 H2O + 2 H+ + N2-Succinyl-L-arginine => CO2 + 2 Ammonium + N2-Succinyl-L-ornithine  (cytosol)
   Genes: KPN_01496 or astB
   Rhea 19534, 19535; KEGG R04189; MetaNetX MNXR104239

7. Succinylornithine transaminase (SOTA), EC 2.6.1.81
   2-Oxoglutarate + N2-Succinyl-L-ornithine => L-Glutamate + N2-Succinyl-L-glutamate 5-semialdehyde  (cytosol)
   Genes: argD or KPN_01493 or argD
   Rhea 16954, 16953; KEGG R04217; MetaNetX MNXR104477

8. N-acetylglutamate synthase (ACGS), EC 2.3.1.1
   Acetyl-CoA + L-Glutamate => N-Acetyl-L-glutamate + CoA + H+  (cytosol)
   Genes: argA
   Rhea 24295, 24292; KEGG R00259; MetaNetX MNXR95259

9. Acetylglutamate kinase (ACGK), EC 2.7.2.8
   N-Acetyl-L-glutamate + ATP C10H12N5O13P3 => N-Acetyl-L-glutamyl 5-phosphate + ADP C10H12N5O10P2  (cytosol)
   Genes: argB
   Rhea 14632, 14631; KEGG R02649; MetaNetX MNXR95256

10. N-acetyl-g-glutamyl-phosphate reductase (AGPR), EC 1.2.1.38
   N-Acetyl-L-glutamate 5-semialdehyde + NADP+ + Phosphate <=> N-Acetyl-L-glutamyl 5-phosphate + H+ + NADPH  (cytosol)
   Genes: argC
   Rhea 21590, 21591; KEGG R03443; MetaNetX MNXR95530

11. Acetylornithine transaminase (ACOTA), EC 2.6.1.11
   N2-Acetyl-L-ornithine + 2-Oxoglutarate <=> N-Acetyl-L-glutamate 5-semialdehyde + L-Glutamate  (cytosol)
   Genes: argD or KPN_01493 or argD
   Rhea 18051, 18050; KEGG R02283; MetaNetX MNXR95388

12. N-acetylornithine deacetylase (NACODA)
   N-Acetyl-L-glutamate 5-semialdehyde + H2O => Acetate + L-Glutamate 5-semialdehyde  (cytosol)
   Genes: argE or KPN_01464
   Rhea 30505, 30503; MetaNetX MNXR101860

13. L-glutamate 5-semialdehyde dehydratase (spontaneous) (G5SADs)
   L-Glutamate 5-semialdehyde => 1-Pyrroline-5-carboxylate + H2O + H+  (cytosol)
   Genes: KPN_SPONT
   Rhea 28237, 28234; KEGG R03314; MetaNetX MNXR99897

14. 1-pyrroline-5-carboxylate dehydrogenase (P5CD), EC 1.5.1.12, 1.2.1.88
   1-Pyrroline-5-carboxylate + 2 H2O + NAD+ => L-Glutamate + H+ + NADH  (cytosol)
   Genes: putA
   Rhea 16417, 16418; KEGG R00707; MetaNetX MNXR102301

15. Glutamate 5-kinase (GLU5K), EC 2.7.2.11
   ATP C10H12N5O13P3 + L-Glutamate => ADP C10H12N5O10P2 + L-Glutamate 5-phosphate  (cytosol)
   Genes: proB
   Rhea 14878, 14880; KEGG R00239; MetaNetX MNXR100277

16. Glutamate-5-semialdehyde dehydrogenase (G5SD), EC 1.2.1.41
   L-Glutamate 5-phosphate + H+ + NADPH => L-Glutamate 5-semialdehyde + NADP+ + Phosphate  (cytosol)
   Genes: proA
   Rhea 19541, 19543; KEGG R03313; MetaNetX MNXR99896

17. Pyrroline-5-carboxylate reductase (P5CR), EC 1.5.1.2
   1-Pyrroline-5-carboxylate + 2 H+ + NADPH => NADP+ + L-Proline  (cytosol)
   Genes: proC
   Rhea 14111, 14112; KEGG R01251; MetaNetX MNXR102302

18. Proline dehydrogenase (PROD2), EC 1.5.-.-, 1.5.99.8
   FAD + L-Proline => 1-Pyrroline-5-carboxylate + FADH2 + H+  (cytosol)
   Genes: putA
   Rhea 26124, 26127; KEGG R10507; MetaNetX MNXR103187

19. Succinylglutamic semialdehyde dehydrogenase (SGSAD), EC 1.2.1.71
   H2O + NAD+ + N2-Succinyl-L-glutamate 5-semialdehyde => 2 H+ + NADH + N2-Succinyl-L-glutamate  (cytosol)
   Genes: astD
   Rhea 10813, 10812; KEGG R05049; MetaNetX MNXR104368

20. Succinylglutamate desuccinylase (SGDS), EC 3.5.1.96
   H2O + N2-Succinyl-L-glutamate => L-Glutamate + Succinate  (cytosol)
   Genes: astE or KPN_01497
   Rhea 15170, 15172; KEGG R00411; MetaNetX MNXR104362

21. Ornithine Decarboxylase (ORNDC), EC 4.1.1.17
   H+ + Ornithine => CO2 + Putrescine  (cytosol)
   Genes: speC
   Rhea 22964, 22967; KEGG R00670; MetaNetX MNXR102209

22. Putrescine Transaminase (PTRCTA), EC 2.6.1.29, 2.6.1.82
   2-Oxoglutarate + Putrescine => 4-Aminobutanal + L-Glutamate  (cytosol)
   Genes: ygjG
   Rhea 23817, 23819; KEGG R01155; MetaNetX MNXR103337

23. Aminobutyraldehyde dehydrogenase (ABUTD), EC 1.2.1.19, 1.2.1.3, 1.2.1.-
   4-Aminobutanal + H2O + NAD+ => 4-Aminobutanoate + 2 H+ + NADH  (cytosol)
   Genes: ydcW
   Rhea 19108, 19105; KEGG R02549; MetaNetX MNXR95191

24. 4-aminobutyrate transaminase (ABTA), EC 2.6.1.19
   4-Aminobutanoate + 2-Oxoglutarate => L-Glutamate + Succinic semialdehyde  (cytosol)
   Genes: gabT or KPN_03825
   Rhea 23353, 23352; KEGG R01648; MetaNetX MNXR95186

25. Succinate-semialdehyde dehydrogenase (NADP) (SSALy), EC 1.2.1.79, 1.2.1.16
   H2O + NADP+ + Succinic semialdehyde => 2 H+ + NADPH + Succinate  (cytosol)
   Genes: gabD or KPN_04772
   Rhea 13216, 13215; KEGG R00714; MetaNetX MNXR104541

26. Spermidine synthase (SPMS), EC 2.5.1.16
   S-Adenosylmethioninamine + Putrescine => 5-Methylthioadenosine + H+ + Spermidine  (cytosol)
   Genes: speE
   Rhea 12724, 12721; KEGG R01920; MetaNetX MNXR95860

27. Methylthioadenosine nucleosidase (MTAN), EC 3.2.2.9, 3.2.2.16
   5-Methylthioadenosine + H2O => 5-Methylthio-D-ribose + Adenine  (cytosol)
   Genes: pfs
   Rhea 13620, 13619; KEGG R01401; MetaNetX MNXR101744

28. Glutathionylspermidine synthetase (GSPMDS), EC 6.3.1.8, 6.3.1.9
   ATP C10H12N5O13P3 + Reduced glutathione + Spermidine => ADP C10H12N5O10P2 + Glutathionylspermidine + H+ + Phosphate  (cytosol)
   Genes: gss
   Rhea 21272, 21273; KEGG R01917; MetaNetX MNXR100438

29. Glutathionylspermidine amidase (GSPMDA), EC 3.5.1.-, 3.5.1.78
   Glutathionylspermidine + H2O => Reduced glutathione + Spermidine  (cytosol)
   Genes: gss
   Rhea 17175, 17173; KEGG R01918; MetaNetX MNXR100437

30. Spermidine acetyltransferase (SPMDAT1), EC 2.3.1.57
   Acetyl-CoA + Spermidine => N1-Acetylspermidine + CoA + H+  (cytosol)
   Genes: speG
   Rhea 28153, 28151; MetaNetX MNXR104491

31. Spermidine acetyltransferase (N8) (SPMDAT2), EC 2.6.1.29, 2.3.1.57
   Acetyl-CoA + Spermidine => CoA + H+ + N8-Acetylspermidine  (cytosol)
   Genes: speG
   Rhea 28272, 28273; MetaNetX MNXR104492

32. Agmatinase (AGMT), EC 3.5.3.11
   Agmatine + H2O => Putrescine + Urea CH4N2O  (cytosol)
   Genes: speB
   Rhea 13929, 13931; KEGG R01157; MetaNetX MNXR95554

33. Adenosylmethionine decarboxylase (ADMDC), EC 4.1.1.50
   S-Adenosyl-L-methionine + H+ => S-Adenosylmethioninamine + CO2  (cytosol)
   Genes: speD
   Rhea 15982, 15983; KEGG R00178; MetaNetX MNXR95455

34. Carbamoyl-phosphate synthase (glutamine-hydrolysing) (CBPS), EC 6.3.5.5
   2 ATP C10H12N5O13P3 + L-Glutamine + H2O + Bicarbonate => 2 ADP C10H12N5O10P2 + Carbamoyl phosphate + L-Glutamate + 2 H+ + Phosphate  (cytosol)
   Genes: carA or carB
   Rhea 18635, 18633; KEGG R00575; MetaNetX MNXR96485

35. Aminopeptidase (pro-gly) (AMPTASEPG)
   H2O + L-Prolinylglycine => Glycine + L-Proline  (cytosol)
   Genes: pepN or pepB or pepD or pepA
   Rhea 28802, 28799; MetaNetX MNXR95829

36. Arginine decarboxylase (ARGDCpp), EC 4.1.1.19
   L-Arginine + H+ => Agmatine + CO2  (periplasm)
   Genes: speA
   Rhea 17641, 17642; KEGG R00566; MetaNetX MNXR95940